Organism: Homo sapiens
Source: PhosphoSitePlus regulatory sites

Modified sites with a known effect (1):
- S194 phosphorylation: KVADFGLsKVCSASG | domain Pkinase | function: enzymatic activity, induced | process: carcinogenesis, inhibited; cell growth, inhibited | PMID 35021089

Protein: PDIK1L (PDLIM1 interacting kinase 1 like)
Protein type: EC 2.7.11.1; KINASE; Kinase, protein; Protein kinase, Other; Protein kinase, Ser/Thr (non-receptor)
UniProt: Q8N165
